A lipid-related gene of Homo sapiens (LIPID MAPS Proteome Database).

Summary: The protein encoded by this gene coats lipid storage droplets in adipocytes, thereby protecting them until they can be broken down by hormone-sensitive lipase. The encoded protein is the major cAMP-dependent protein kinase substrate in adipocytes and, when unphosphorylated, may play a role in the inhibition of lipolysis. Alternatively spliced transcript variants varying in the 5' UTR, but encoding the same protein, have been found for this gene. [provided by RefSeq, Feb 2009]
Disease: Lipodystrophy, familial partial, 4 (FPLD4) [MIM
Function: Modulator of adipocyte lipid metabolism. Coats lipid storage droplets to protect them from breakdown by hormone- sensitive lipase (HSL). Its absence may result in leanness. Plays a role in unilocular lipid droplet formation by activating CIDEC. Their interaction promotes lipid droplet enlargement and directional net neutral lipid transfer. May modulate lipolysis and triglyceride levels.
Ptm: Major cAMP-dependent protein kinase-substrate in adipocytes, also dephosphorylated by PP1. When phosphorylated, may be maximally sensitive to HSL and when unphosphorylated, may play a role in the inhibition of lipolysis, by acting as a barrier in lipid droplet (By similarity).
Similarity: Belongs to the perilipin family.
Subcellular Location: Endoplasmic reticulum . Lipid droplet . Note=Lipid droplet surface- associated.
Subunit: Interacts with ABHD5 (By similarity). Interacts with CIDEC.
Tissue Specificity: Adipocytes.
KEGG pathways: PPAR signaling pathway
Reactome pathways: Hormone-sensitive lipase (HSL)-mediated triacylglycerol hydrolysis; Transcriptional regulation of white adipocyte differentiation
GO function: lipid binding (NAS)
GO process: lipid metabolic process (NAS); small molecule metabolic process (TAS); triglyceride catabolic process (TAS)
GO component: cytosol (IEA); endoplasmic reticulum (IEA); lipid particle (NAS)
Domains: Perilipin

Name of this entry: PLIN1, perilipin 1 (Homo sapiens).